Biomass and maintenance functions in Escherichia coli O157:H7 str. TW14359
Subsystem of iECSP_1301, a genome-scale metabolic model of Escherichia coli O157:H7 str. TW14359. It holds 4 reactions and 2 genes.

1. E. coli biomass objective function (iJO1366) - WT - with 53.95 GAM estimate (BIOMASS_Ec_iJO1366_WT_53p95M)
   0.000223 10-Formyltetrahydrofolate [cytosol] + 0.000223 2-Demethylmenaquinol 8 [cytosol] + 2.5e-05 [2Fe-2S] iron-sulfur cluster [cytosol] + 0.000248 [4Fe-4S] iron-sulfur cluster [cytosol] + 0.000223 5-Methyltetrahydrofolate [cytosol] + 0.000279 Acetyl-CoA [cytosol] + 0.000223 Adenosylcobalamin [cytosol] + 0.499149 L-Alanine [cytosol] + 0.000223 S-Adenosyl-L-methionine [cytosol] + 0.28742 L-Arginine [cytosol] + 0.234232 L-Asparagine [cytosol] + 0.234232 L-Aspartate [cytosol] + 54.12 ATP [cytosol] + 0.000116 Bis-molybdopterin guanine dinucleotide [cytosol] + 2e-06 Biotin [cytosol] + 0.004952 Calcium [cytosol] + 0.000223 Chorismate [cytosol] + 0.004952 Chloride [cytosol] + 0.002944 Cardiolipin (tetrahexadecanoyl, n-C16:0) [periplasm] + 0.00229 Cardiolipin (tetrahexadec-9-enoyl, n-C16:1) [periplasm] + 0.00118 Cardiolipin (tetraoctadec-11-enoyl, n-C18:1) [periplasm] + 0.000168 CoA [cytosol] + 2.4e-05 Co2+ [cytosol] + 0.008151 Core oligosaccharide lipid A [extracellular space] + 0.129799 CTP [cytosol] + 0.000674 Copper [cytosol] + 0.088988 L-Cysteine [cytosol] + 0.024805 DATP [cytosol] + 0.025612 DCTP [cytosol] + 0.025612 DGTP [cytosol] + 0.024805 DTTP [cytosol] + 0.000223 Enterochelin [cytosol] + 0.000223 FAD [cytosol] + 0.006388 Fe2+ [cytosol] + 0.007428 Iron (Fe3+) [cytosol] + 0.255712 L-Glutamine [cytosol] + 0.255712 L-Glutamate [cytosol] + 0.595297 Glycine [cytosol] + 0.154187 Glycogen [cytosol] + 0.000223 Reduced glutathione [cytosol] + 0.209121 GTP [cytosol] + 48.7529 H2O [cytosol] + 0.000223 Heme O [cytosol] + 0.092056 L-Histidine [cytosol] + 0.282306 L-Isoleucine [cytosol] + 0.18569 Potassium [cytosol] + 0.437778 L-Leucine [cytosol] + 3e-06 Lipoate (protein bound) [cytosol] + 0.333448 L-Lysine [cytosol] + 3.1e-05 Malonyl CoA [cytosol] + 0.149336 L-Methionine [cytosol] + 0.008253 Magnesium [cytosol] + 0.000223 5,10-Methylenetetrahydrofolate [cytosol] + 0.000658 Manganese [cytosol] + 7e-06 Molybdate [cytosol] + 7e-06 Molybdopterin cytosine dinucleotide [cytosol] + 7e-06 Molybdopterin guanine dinucleotide [cytosol] + 0.000223 Menaquinol 8 [cytosol] + 0.001345 Two linked disacharide tripeptide murein units (uncrosslinked, middle of chain) [periplasm] + 0.000605 Two disacharide linked murein units, tripeptide crosslinked tetrapeptide (A2pm->D-ala) (middle of chain) [periplasm] + 0.005381 Two linked disacharide tetrapeptide murein units (uncrosslinked, middle of chain) [periplasm] + 0.005448 Two disacharide linked murein units, tetrapeptide corsslinked tetrapeptide (A2pm->D-ala) (middle of chain) [periplasm] + 0.000673 Three disacharide linked murein units (tetrapeptide crosslinked tetrapeptide (A2pm->D-ala) & tetrapeptide corsslinked tetrapeptide (A2pm->D-ala)) (middle of chain) [periplasm] + 0.001787 NAD+ [cytosol] + 4.5e-05 NADH [cytosol] + 0.000112 NADP+ [cytosol] + 0.000335 NADPH [cytosol] + 0.012379 Ammonium [cytosol] + 0.000307 Nickel [cytosol] + 0.012366 Phosphatidylethanolamine (dihexadecanoyl, n-C16:0) [cytosol] + 0.031798 Phosphatidylethanolamine (dihexadecanoyl, n-C16:0) [periplasm] + 0.009618 Phosphatidylethanolamine (dihexadec-9enoyl, n-C16:1) [cytosol] + 0.024732 Phosphatidylethanolamine (dihexadec-9enoyl, n-C16:1) [periplasm] + 0.004957 Phosphatidylethanolamine (dioctadec-11-enoyl, n-C18:1) [cytosol] + 0.012747 Phosphatidylethanolamine (dioctadec-11-enoyl, n-C18:1) [periplasm] + 0.005707 Phosphatidylglycerol (dihexadecanoyl, n-C16:0) [cytosol] + 0.004892 Phosphatidylglycerol (dihexadecanoyl, n-C16:0) [periplasm] + 0.004439 Phosphatidylglycerol (dihexadec-9-enoyl, n-C16:1) [cytosol] + 0.003805 Phosphatidylglycerol (dihexadec-9-enoyl, n-C16:1) [periplasm] + 0.002288 Phosphatidylglycerol (dioctadec-11-enoyl, n-C18:1) [cytosol] + 0.001961 Phosphatidylglycerol (dioctadec-11-enoyl, n-C18:1) [periplasm] + 0.180021 L-Phenylalanine [cytosol] + 0.000223 Protoheme [cytosol] + 0.214798 L-Proline [cytosol] + 0.03327 Putrescine [cytosol] + 0.000223 Pyridoxal 5'-phosphate [cytosol] + 0.000223 Ubiquinol-8 [cytosol] + 0.000223 Riboflavin [cytosol] + 0.209684 L-Serine [cytosol] + 0.000223 Siroheme [cytosol] + 0.004126 Sulfate [cytosol] + 0.006744 Spermidine [cytosol] + 9.8e-05 Succinyl-CoA [cytosol] + 0.000223 5,6,7,8-Tetrahydrofolate [cytosol] + 0.000223 Thiamine diphosphate [cytosol] + 0.246506 L-Threonine [cytosol] + 0.055234 L-Tryptophan [cytosol] + 0.133993 L-Tyrosine [cytosol] + 5.5e-05 Undecaprenyl diphosphate [cytosol] + 0.140101 UTP [cytosol] + 0.411184 L-Valine [cytosol] + 0.000324 Zinc [cytosol] -> 53.95 ADP [cytosol] + 53.95 H+ [cytosol] + 53.9459 Phosphate [cytosol] + 0.749831 Diphosphate [cytosol]

2. E. coli biomass objective function (iJO1366) - core - with 53.95 GAM estimate (BIOMASS_Ec_iJO1366_core_53p95M)
   0.000223 10-Formyltetrahydrofolate [cytosol] + 2.6e-05 [2Fe-2S] iron-sulfur cluster [cytosol] + 0.000223 2-Octaprenyl-6-hydroxyphenol [cytosol] + 0.00026 [4Fe-4S] iron-sulfur cluster [cytosol] + 0.513689 L-Alanine [cytosol] + 0.000223 S-Adenosyl-L-methionine [cytosol] + 0.295792 L-Arginine [cytosol] + 0.241055 L-Asparagine [cytosol] + 0.241055 L-Aspartate [cytosol] + 54.1248 ATP [cytosol] + 0.000122 Bis-molybdopterin guanine dinucleotide [cytosol] + 2e-06 Biotin [cytosol] + 0.005205 Calcium [cytosol] + 0.005205 Chloride [cytosol] + 0.000576 CoA [cytosol] + 2.5e-05 Co2+ [cytosol] + 0.133508 CTP [cytosol] + 0.000709 Copper [cytosol] + 0.09158 L-Cysteine [cytosol] + 0.026166 DATP [cytosol] + 0.027017 DCTP [cytosol] + 0.027017 DGTP [cytosol] + 0.026166 DTTP [cytosol] + 0.000223 FAD [cytosol] + 0.006715 Fe2+ [cytosol] + 0.007808 Iron (Fe3+) [cytosol] + 0.26316 L-Glutamine [cytosol] + 0.26316 L-Glutamate [cytosol] + 0.612638 Glycine [cytosol] + 0.215096 GTP [cytosol] + 48.6015 H2O [cytosol] + 0.094738 L-Histidine [cytosol] + 0.290529 L-Isoleucine [cytosol] + 0.195193 Potassium [cytosol] + 0.019456 KDO(2)-lipid IV(A) [extracellular space] + 0.450531 L-Leucine [cytosol] + 0.343161 L-Lysine [cytosol] + 0.153686 L-Methionine [cytosol] + 0.008675 Magnesium [cytosol] + 0.000223 5,10-Methylenetetrahydrofolate [cytosol] + 0.000691 Manganese [cytosol] + 7e-06 Molybdate [cytosol] + 0.013894 Two disacharide linked murein units, pentapeptide crosslinked tetrapeptide (A2pm->D-ala) (middle of chain) [periplasm] + 0.001831 NAD+ [cytosol] + 0.000447 NADP+ [cytosol] + 0.013013 Ammonium [cytosol] + 0.000323 Nickel [cytosol] + 0.017868 Phosphatidylethanolamine (dihexadecanoyl, n-C16:0) [cytosol] + 0.045946 Phosphatidylethanolamine (dihexadecanoyl, n-C16:0) [periplasm] + 0.054154 Phosphatidylethanolamine (dihexadec-9enoyl, n-C16:1) [cytosol] + 0.02106 Phosphatidylethanolamine (dihexadec-9enoyl, n-C16:1) [periplasm] + 0.185265 L-Phenylalanine [cytosol] + 0.000223 Protoheme [cytosol] + 0.221055 L-Proline [cytosol] + 0.000223 Pyridoxal 5'-phosphate [cytosol] + 0.000223 Riboflavin [cytosol] + 0.215792 L-Serine [cytosol] + 0.000223 Siroheme [cytosol] + 0.004338 Sulfate [cytosol] + 0.000223 5,6,7,8-Tetrahydrofolate [cytosol] + 0.000223 Thiamine diphosphate [cytosol] + 0.253687 L-Threonine [cytosol] + 0.056843 L-Tryptophan [cytosol] + 0.137896 L-Tyrosine [cytosol] + 5.5e-05 Undecaprenyl diphosphate [cytosol] + 0.144104 UTP [cytosol] + 0.423162 L-Valine [cytosol] + 0.000341 Zinc [cytosol] -> 53.95 ADP [cytosol] + 53.95 H+ [cytosol] + 53.9457 Phosphate [cytosol] + 0.773903 Diphosphate [cytosol]

3. ATP maintenance requirement (ATPM), EC 3.6.1.5, 3.6.3.34, 3.6.3.20, 3.6.3.53, 3.6.3.8, 3.6.3.32, 3.6.4.12, 3.6.3.48, 3.6.3.40, 3.6.3.9, 3.6.3.23, 3.6.3.22, 3.6.3.54, 3.6.3.1, 3.6.1.8, 3.6.3.29, 3.6.3.17, 3.6.3.50, 3.6.3.39, 3.6.3.19, 3.6.3.4, 3.6.3.35, 3.6.3.16, 3.6.4.4, 3.6.3.37, 3.6.4.8, 3.6.3.31, 3.6.3.6, 3.6.4.5, 3.6.3.52, 3.6.3.2, 3.6.3.14, 3.6.3.51, 3.6.3.25, 3.6.3.38, 3.6.3.33, 3.6.3.43, 3.6.4.10, 3.6.4.13, 3.6.3.3, 3.6.3.10, 3.6.3.24, 3.6.3.44, 3.6.3.15, 3.6.3.5, 3.6.1.3, 3.6.1.15, 3.6.4.2, 3.6.4.3, 3.6.3.42, 3.6.3.11, 3.6.3.28, 3.6.3.30, 3.6.4.1, 3.6.4.11, 3.6.3.47, 3.6.4.6, 3.6.3.36, 3.6.3.21, 3.6.3.12, 3.6.3.18, 3.6.3.26, 3.6.3.27, 3.6.3.7, 3.6.4.9, 3.6.4.7, 3.6.3.46, 3.6.3.41, 3.6.3.49
   ATP + H2O -> ADP + H+ + Phosphate  (cytosol)

4. Nucleoside-triphosphatase (ATP) (NTP1), EC 3.6.1.5, 3.6.3.34, 3.6.3.20, 3.6.3.53, 3.6.3.8, 3.6.3.32, 3.6.4.12, 3.6.3.48, 3.6.3.40, 3.6.3.9, 3.6.3.23, 3.6.3.22, 3.6.3.54, 3.6.3.1, 3.6.1.8, 3.6.3.29, 3.6.3.17, 3.6.3.50, 3.6.3.39, 3.6.3.19, 3.6.3.4, 3.6.3.35, 3.6.3.16, 3.6.4.4, 3.6.3.37, 3.6.4.8, 3.6.3.31, 3.6.3.6, 3.6.4.5, 3.6.3.52, 3.6.3.2, 3.6.3.14, 3.6.3.51, 3.6.3.25, 3.6.3.38, 3.6.3.33, 3.6.3.43, 3.6.4.10, 3.6.4.13, 3.6.3.3, 3.6.3.10, 3.6.3.24, 3.6.3.44, 3.6.3.15, 3.6.3.5, 3.6.1.3, 3.6.1.15, 3.6.4.2, 3.6.4.3, 3.6.3.42, 3.6.3.11, 3.6.3.28, 3.6.3.30, 3.6.4.1, 3.6.4.11, 3.6.3.47, 3.6.4.6, 3.6.3.36, 3.6.3.21, 3.6.3.12, 3.6.3.18, 3.6.3.26, 3.6.3.27, 3.6.3.7, 3.6.4.9, 3.6.4.7, 3.6.3.46, 3.6.3.41, 3.6.3.49
   ATP + H2O -> ADP + H+ + Phosphate  (cytosol)
   Genes: hscC [ECSP_0702] or rsgA [ECSP_5261]